Organism: Homo sapiens
Source: miRTarBase
Content: experimentally tested microRNA to target interactions; genes are those of the organism named

Repressed targets with strong evidence (3):
- GPS1 (G protein pathway suppressor 1): Western blot; PMID 21530537
- COPS8 (COP9 signalosome subunit 8): Western blot; PMID 21530537
- COPS6 (COP9 signalosome subunit 6): Western blot; PMID 21530537

Weak evidence from CLASH, PMID 23622248 (1):
PHF23

Weak evidence from HITS-CLIP, PMID 19536157 (1):
- LINC00598 (long independently transcribed non-coding RNA 598)

Weak evidence from HITS-CLIP, PMID 23313552 (1):
- HOOK3 (hook microtubule tethering protein 3)

Weak evidence from PAR-CLIP, PMID 20371350 (1):
- GTF3C4 (general transcription factor IIIC subunit 4)

Weak evidence from PAR-CLIP, PMID 23592263 (3):
- MSANTD3 (Myb/SANT DNA binding domain containing 3)
- AGPAT5 (1-acylglycerol-3-phosphate O-acyltransferase 5)
- SUMO2 (small ubiquitin like modifier 2)

Weak evidence from PAR-CLIP, PMID 24398324 (1):
- PLEKHA1 (pleckstrin homology domain containing A1)

microRNA: hsa-let-7e-3p
